1-(3-chlorophenyl)piperazine
Homo sapiens, Comparative Toxicogenomics Database, MeSH C015068

1-(3-chlorophenyl)piperazine results in increased expression of protein:
- PRL (PMID 16418827)

Interactions in context:
- CYP2D6 protein affects the metabolism of 1-(3-chlorophenyl)piperazine (PMID 18238857)
- Quinidine inhibits the reaction [CYP2D6 protein affects the metabolism of 1-(3-chlorophenyl)piperazine] (PMID 18238857)
- 1-(3-chlorophenyl)piperazine promotes the reaction [NR1I2 protein results in increased expression of CYP3A4 mRNA] (PMID 21402137)
- N-Methyl-3,4-methylenedioxyamphetamine inhibits the reaction [1-(3-chlorophenyl)piperazine promotes the reaction [NR1I2 protein results in increased expression of CYP3A4 mRNA]] (PMID 21402137)
- 1-(3-chlorophenyl)piperazine affects the reaction [gamma-Aminobutyric Acid results in increased activity of [GABRA1 protein co-treated with GABBR2 protein co-treated with GABRG2 protein]] (PMID 21729720)
- 1-(3-chlorophenyl)piperazine inhibits the reaction [gamma-Aminobutyric Acid results in increased activity of [GABRA1 protein binds to GABRB2 protein binds to GABRG2 protein]] (PMID 26344803)
- 1-(3-chlorophenyl)piperazine promotes the reaction [3,4-Methylenedioxyamphetamine results in decreased activity of [GABRA1 protein binds to GABRB2 protein binds to GABRG2 protein]] (PMID 23266428)
- 1-(3-chlorophenyl)piperazine promotes the reaction [Cocaine results in decreased activity of [GABRA1 protein binds to GABRB2 protein binds to GABRG2 protein]] (PMID 23266428)
- 1-(3-chlorophenyl)piperazine results in decreased activity of [GABRA1 protein binds to GABRB2 protein binds to GABRG2 protein] (PMID 23266428)
- 3,4-Methylenedioxyamphetamine promotes the reaction [1-(3-chlorophenyl)piperazine results in decreased activity of [GABRA1 protein binds to GABRB2 protein binds to GABRG2 protein]] (PMID 23266428)
- Cocaine promotes the reaction [1-(3-chlorophenyl)piperazine results in decreased activity of [GABRA1 protein binds to GABRB2 protein binds to GABRG2 protein]] (PMID 23266428)
- 1-(3-chlorophenyl)piperazine binds to and results in increased activity of HTR2A protein (PMID 16314884)
- HTR2A gene SNP results in increased susceptibility to 1-(3-chlorophenyl)piperazine (PMID 16314884)
- HTR2A protein affects the susceptibility to 1-(3-chlorophenyl)piperazine (PMID 16314884)
- Cocaine inhibits the reaction [1-(3-chlorophenyl)piperazine results in increased expression of PRL protein] (PMID 16418827)
